A human gene variant entry

## Variations
* mutation H101Y; ClinVar: 13244; dbSNP: rs121918511
* mutation S119P; ClinVar: 13245; dbSNP: rs121918512
* mutation G128D; ClinVar: 13246; dbSNP: rs121918513
* mutation G118D; ClinVar: 13247; dbSNP: rs121918514

## Networks
* Spinocerebellar ataxia (nt06462)
* Pathways of neurodegeneration (nt06466)
* Calcium signaling (nt06528)

## Diseases
* Spinocerebellar ataxia (SCA) (H00063)

Name of this variant: PRKCG inactivating mutation
KEGG variant 5582v1, Homo sapiens
Type: Loss of function
Gene: PRKCG  protein kinase C gamma type isoform 2

## References
* Adachi N et al. Enzymological analysis of mutant protein kinase Cgamma causing spinocerebellar ataxia type 14 and dysfunction in Ca2+ homeostasis. J Biol Chem 283:19854-63 (2008) doi:10.1074/jbc.M801492200
* Nolte D et al. Codon 101 of PRKCG, a preferential mutation site in SCA14. Mov Disord 22:1831-2 (2007) doi:10.1002/mds.21654
* Chen DH et al. Missense mutations in the regulatory domain of PKC gamma: a new mechanism for dominant nonepisodic cerebellar ataxia. Am J Hum Genet 72:839-49 (2003) doi:10.1086/373883
* Visser JE et al. PRKCG mutation (SCA-14) causing a Ramsay Hunt phenotype. Mov Disord 22:1024-6 (2007) doi:10.1002/mds.21414
